Text mining of the figure suggests these Homo sapiens genes: PIK3CA, PIK3CG, PIK3R3, PIK3R4, PIK3CB, PIK3CD, PIK3R5, PIK3R6, AKT2, AKT3, AKT1, SGK1, CDC25B, CDC25C, CDC25A, MYT1

Caption: SGK triggers cyclin B–Cdk1 activation in 1-MeAde signaling. Downstream of 1-MeAde stimulation, Gβγ activates the PI3K pathway (green arrow) and the atypical Gβγ pathway (cyan arrow). SGK is activated by cooperation of these pathways and subsequently activates and inactivates Cdc25 and Myt1, respectively, via direct phosphorylation. Consequently, reversal of the balance of Cdc25 and Myt1 activities triggers cyclin B–Cdk1 activation. Akt is weakly activated after 1-MeAde stimulation and may phosphorylate Cdc25 and Myt1 at undetectable levels. However, Akt is dispensable for cyclin B–Cdk1 activation and may have other functions in oocytes.
Paper: SGK phosphorylates Cdc25 and Myt1 to trigger cyclin B–Cdk1 activation at the meiotic G2/M transition. Daisaku Hiraoka, et al. J Cell Biol. 2019 Nov 4;218(11):3597-3611. PMC6829662, F7
Pathway figure: SGK triggers cyclin B–Cdk1 activation in 1-MeAde signaling
